Complex: SCF(TIR1) ubiquitin ligase complex, variant CUL2-RBX1A-SKP1B
Organism: Arabidopsis thaliana
Complex Portal accession: CPX-1558
Also called: CRL1 complex; Cullin-RING Ligase 1 complex; Cullin-RING ubiquitin Ligase 1 complex; Cullin-Really Interesting New Gene E3 Ligase 1; Cullin-RING E3 ubiquitin ligase 1; SCF-TIR1 ubiquitin-ligase complex
Assembly: Heterotetramer

SCF-TIR1 is a member of the SCF (Skp1-Cullin-F-box) E3 ubiquitin ligase family, which catalyse the last step of ubiquitination cascade, promoting transfer of ubiquitin from an E2 enzyme to form a covalent bond with a substrate lysine. It perceives auxin signal and degrades Aux/IAA transcription repressors.

Properties: CUL2 is elongated and functions as a scaffold in the complex. SKP1B binds to the N-terminal region of CUL2 and acts as an adapter recruiting the F-box protein TIR1 which binds to indole-3-acetic acid (IAA) and the substrate, Aux/IAA transcription repressors. RBX1A binds to the C-terminal cullin-homology domain of CUL2 and recruits E2 enzyme. The leucine-rich repeat domain of TIR1 contains an inositol hexakisphosphate co-factor and recognizes auxin and the Aux/IAA polypeptide substrate through a single surface pocket. Anchored to the base of the TIR1 pocket, auxin binds to a partially promiscuous site. Docked on top of auxin, the Aux/IAA substrate peptide occupies the rest of the TIR1 pocket and completely encloses the hormone-binding site. By filling in a hydrophobic cavity at the protein interface, auxin enhances the TIR1-substrate interactions by acting as a molecular glue.

Gene Ontology: response to auxin (GO:0009733); SCF ubiquitin ligase complex (GO:0019005); auxin-activated signaling pathway (GO:0009734)

Components:
- myo-inositol hexakisphosphate (CHEBI:17401), 1 copy
- zinc(2+) (CHEBI:29105), 3 copies
- TIR1 (Protein TRANSPORT INHIBITOR RESPONSE 1, UniProt Q570C0), 1 copy
- RBX1A (RING-box protein 1a, UniProt Q940X7), 1 copy
- SKP1B (SKP1-like protein 1B, UniProt Q9FHW7), 1 copy
- CUL2 (Cullin-2, UniProt Q9SRZ0), 1 copy

Ligands: indole-3-acetic acid (IAA) (CHEBI:16411)
EC: 2.3.2.27
Evidence: biological system reconstruction evidence based on inference from background scientific knowledge used in manual assertion (ECO:0005547)
References: PMID 17410169, PMID 21554755